Nanotoxicity of PSNs (Created in BioRender
Nanotoxicity of Porous Silica Nanoparticles: Physicochemical Properties and Mechanistic Cellular Endpoints. Trisha Patel, et al. Nanomaterials (Basel). 2025 Dec;15(23). PMC12693477, F8

Overview of the nanotoxicity of PSNs (Created in BioRender. Patel, T. (2025) https://BioRender.com/4uz6rh2). This schematic diagram illustrates the cellular responses of PSNs, highlighting membrane damage, agglomeration, protein corona formation (yellow ring), activation of the complement system, cellular uptake, induction of oxidative stress leading to cytotoxic and genotoxic effects as well as possible cell signalling pathways activated by the toxicity of PSNs
